MNXR131518: reaction in the MetaNetX namespace

Reaction: H(+) + NADPH + ubiquinone-0 = NADP(+) + ubiquinol-0
Mass and charge balanced.
EC numbers: 1.1.1

The same reaction in each source database:
- SABIO-RK 12816: NADPH + 2,3-Dimethoxy-5-methyl-1,4-benzoquinone = NADP+ + 2,3-Dimethoxy-5-methyl-hydroquinone
